Rex regulon
Dorea longicatena DSM 13814, RegPrecise 3

Biological process: Energy metabolism
Effector: NADH
Regulator family: Rex
Regulator locus tag: DORLON_00639
Regulog: Rex - Clostridia-3
Regulator type: Transcription factor
Regulation mode: repressor
Size: 5 genes in 5 operons
Method: comparative genomics reconstruction; positions are relative to the first gene's start codon

Regulated operons:
Operon stpK
  Sites: ATGTTAAAAAAATAACAA at -144 (score 5.5); TAGTGAAAAAAATATCAA at -106 (score 4.7)
  stpK (DORLON_02222): Mn2+-dependent serine/threonine protein kinase
Operon adhE
  Sites: ATGTTAAAAAAATATCAA at -117 (score 5.3); ATGTGAAAAAAATATCAA at -97 (score 4.9); TTGACAAAGAATTAACAA at -72 (score 4.8)
  adhE (DORLON_02221): Alcohol dehydrogenase (EC 1.1.1.1), Fe-dependent; Acetaldehyde dehydrogenase (EC 1.2.1.10)
Operon aroE
  Site: TTGTTAAAATATAAGCAA at -53 (score 4.8)
  aroE (DORLON_00700): Shikimate/quinate 5-dehydrogenase I beta (EC 1.1.1.282)
Operon ladH
  Sites: AAGTTATTTATATAACAA at -231 (score 5); TTGTTAAAATAAAGACAT at -102 (score 4.7)
  ladH (DORLON_02552): Lactaldehyde reductase (EC 1.1.1.77)
Operon bdh
  Sites: ATATTAAAAAAATCACAA at -110 (score 4.5); GTGTTAAAAGATTAACAC at -44 (score 4.5)
  bdh (DORLON_00585): Butanol dehydrogenase; Butyraldehyde dehydrogenase
